Regulated operon: rok
Organism: Bacillus subtilis 168
Source: DBTBS 4.1

Genes; Synonyms; Direction; Genome position; function, COG ID and conserved groups, where given
rok; ykuW; +; 1493787..1494362
Operon evidence: Genome analysis
Reference: Hoa TT, et al. (2002)
Comments:
Binding factor
Regulation; Location; Absolute position; Binding seq.(cis-element); Experimental evidence
AbrB; Negative; ND; ND; ND
Hoa TT, et al. (2002): RG DB
ComK; Negative; ND; 1493641..1493661; TGAAAAATAAAACATTTTCAG
Hoa TT, et al. (2002): GS RG DB
ComK; Negative; ND; 1493661..1493677; GAAAATAAGGAATTTTT
Hoa TT, et al. (2002): GS RG DB
Rok; Negative; ND; ND; ND
Hoa TT, et al. (2002): GS RG DB Albano M, et al. (2005): GS
SinR; Negative; ND; ND; ND
Hoa TT, et al. (2002): RG DB Hahn J, et al. (1994): DB Van Sinderen D & Venema G (1994): RG DB; Western blot
Spo0A; Negative; ND; ND; ND
Molle V, et al. (2003): GS CH
Terminator sequence; Absolute position; Position from stop codon; Free energy [kcal/mol]
Downstream of
AAAAACTGCTTGGCATCGCTCAAGCAGTTTTTTTATTGAGGT >>>>>>>>> <<<<<<<<<<
rok
